Text mining of the figure suggests these Homo sapiens genes: KLF4, GFAP, RBFOX1, KIF26B, SST, PVALB, ATP8B1, RELN, BDNF, NTRK2, ANGPT2, TEK, LINGO1

Caption: Our model proposes that cognitive resilience is driven by the maintenance of the excitatory/inhibitory neuronal balance (dark green), sustained by resilient excitatory neurons expressing MEF2C and ATP8B1. These neurons engage in resilience-relevant signaling pathways, including neurotrophin (BDNF/NTRK2), modulated by the down-regulation of LINGO1, and angiopoietin (ANGPT2/TEK). Protein folding and degradation processes are reorganized in resilience, with increased expression of Hsp40, Hsp70, and Hsp110 in excitatory neurons and down-regulation of Hsp90, enhancing the degradation of pathological tau (mint green). SST+ inhibitory neurons, typically vulnerable in AD, are preserved in resilience, including subpopulations expressing RBFOX1 and KIF26B (blue), contributing to the balance of neuronal excitation. Additionally, SST release from these neurons promotes the degradation and clearance of pathological Aβ.In terms of glial response, resilience shows astrogliosis marked by increased GFAP in astrocytes (red), a feature shared with AD. However, it contrasts with AD by exhibiting a reduction or absence of microglial activation, characterized by decreased KLF4 expression, leading to reduced neuroinflammation (pink).Figure created with BioRender.com
Paper: Molecular hallmarks of excitatory and inhibitory neuronal resilience and resistance to Alzheimer’s disease. Isabel Castanho, et al. bioRxiv. 2025 Jan 15;NA(NA). PMC11761133, F5
Pathway figure: Functional model of resilience
